A KEGG ortholog group

Functional classification
* KEGG Orthology (KO) > Brite Hierarchies > Protein families: genetic information processing > Transcription factors
* Transcription factors > Prokaryotic type > Helix-turn-helix > Other families

Name of this ortholog: redox-sensing transcriptional repressor
KEGG ortholog K01926
Symbol: rex

Genes in model organisms
* Bacillus subtilis subsp. subtilis 168: ydiH

Cross-references
* COG: COG2344
